2-oxindole
Homo sapiens, Comparative Toxicogenomics Database, MeSH C022960

2-oxindole results in increased expression of protein:
- AHR, CD274, CYP1A2, IDO1 (PMID 36368423)
- HMOX1 (PMID 22245129)

2-oxindole results in decreased activity of protein:
- CDK4 (PMID 15724842)

2-oxindole results in increased expression of mRNA:
- NQO1 (PMID 22245129)

Interactions in context:
- 2-oxindole analog results in decreased activity of [CCND1 protein binds to CDK4 protein] (PMID 10403840)
- 2-oxindole promotes the reaction [IFNG protein results in increased expression of CD274 protein] (PMID 36368423)
- 2-methyl-2H-pyrazole-3-carboxylic acid (2-methyl-4-o-tolylazophenyl)amide inhibits the reaction [2-oxindole results in increased expression of CYP1A2 protein] (PMID 36368423)
- IFNG protein inhibits the reaction [2-oxindole results in increased expression of CYP1A2 protein] (PMID 36368423)
- 2-oxindole results in decreased ubiquitination of and results in decreased degradation of NFE2L2 protein (PMID 22245129)
- 2-oxindole results in increased activity of and results in increased expression of and results in increased stability of NFE2L2 protein (PMID 22245129)

Effects on cell and tissue processes:
- 2-oxindole analog results in decreased cell population proliferation, in MCF-7 Cells (PMID 10403840)
- 2-oxindole analog results in decreased cell population proliferation, in Breast, Cell Line, Tumor (PMID 10403840)
